The underlying molecular mechanisms influencing the protein synthesis, degradation, and dynamic trafficking processes of ASIC1a
Factors and Molecular Mechanisms Influencing the Protein Synthesis, Degradation and Membrane Trafficking of ASIC1a. Yayun Xu, et al. Front Cell Dev Biol. 2020;8:596304. PMC7644914, F1

A schematic representation of the underlying molecular mechanisms influencing the protein synthesis, degradation, and dynamic trafficking processes of ASIC1a. The NF-κB pathway: inflammatory cytokines including IL-6, IL-1β, TNF-α, and NGF and their receptor interactions activate the NF-κB pathways, leading to the translocation of NF-κB p65 into the nucleus and enhancing the ASIC1a gene promoter activity, thereby upregulating ASIC1a expression; The PI3K/Akt pathway: BDNF/TrkB or PDGF activates the intracellular PI3K/Akt pathway, and then, induces ASIC1a phosphorylation in vesicle and forward targeting to the plasma membrane; The endocytic pathway: downregulation of ASIC1a surface expression in a clathrin- and dynamin-dependent endocytosis; Autophagy-lysosome pathway: β-estradiol/ERα or acute ethanol exposure enhances ASIC1a protein degradation via the autophagy-lysosome pathway.

Text mining of the figure suggests these Homo sapiens genes: IL1B, NGF, BDNF
